Biotin biosynthesis in Mycobacterium bovis (strain BCG / Tokyo 172 / ATCC 35737 / TMC 1019)

Class: Cofactor biosynthesis

Sub-pathway: biotin from 7,8-diaminononanoate
Step 1 of 2: ATP-dependent dethiobiotin synthetase BioD, gene bioD (JTY_1598), UniProt C1ANK7, EC 6.3.3.3
  (7R,8S)-7,8-diammoniononanoate + CO2 + ATP = (4R,5S)-dethiobiotin + ADP + phosphate + 3 H(+) [RHEA:15805]
  Cofactors: Mg(2+)
  Location: Cytoplasm
  Function: Catalyzes a mechanistically unusual reaction, the ATP-dependent insertion of CO2 between the N7 and N8 nitrogen atoms of 7,8-diaminopelargonic acid (DAPA, also called 7,8-diammoniononanoate) to form a ureido ring.
  Evidence for the pathway: by sequence model
